Relations of Homo sapiens ITFG2 in Comparative Toxicogenomics Database, through Pathway Commons
Pathway Commons computed the links between genes from records about chemicals. Many just mean that two genes share a chemical or a treatment in the cited papers.

ITFG2 has its expression controlled by NOG [PMID 27188386].
ITFG2 is affected by 4,4'-sulfonyldiphenol [PMID 31601247]; Arsenic [PMID 25304211]; CGP 52608 [PMID 28238834]; L-BMAA [PMID 27796937]; N(alpha)-methyl-L-tryptophan [PMID 31054353]; Resveratrol [PMID 23557933]; aflatoxin B1 [PMID 27153756]; all-trans-retinoic acid [PMID 33167477]; aristolochic acid A [PMID 33212167]; benzo[a]pyrene [PMID 27901495]; chloroacetaldehyde [PMID 25596134]; cidofovir anhydrous [PMID 25596134]; cisplatin [PMID 25596134]; cyclosporin A [PMID 25562108, 25596134]; dioxygen [PMID 25596134]; dorsomorphin [PMID 27188386]; doxorubicin [PMID 29803840]; ethanol [PMID 29432896]; fenofibrate [PMID 25596134]; fulvestrant [PMID 31601247]; ifosfamide [PMID 25596134]; methylarsonous acid [PMID 24625837]; ozone [PMID 35430440]; trichostatin A [PMID 28542535]; valproic acid [PMID 21427059, 25979313, 26272509, 27188386, 29154799].
ITFG2 is affected by zoledronic acid [PMID 25596134].
ITFG2 is in a complex with RORA.